A microbial biotransformation rule
secondary Alcohol -> Ester
Aerobic Likelihood: Neutral
EAWAG-BBD Reaction(s):
- 1-Acenaphthalenol (OC1Cc2cccc3cccc1c23) => 1-Ketoacenaphthalene (O=C1Cc2cccc3cccc1c23) + 2e- + 2H+; catalysed by 1-acenaphthalenol dehydrogenase (EC 1.1.-.-); reference: Selifonov SA, Chapman PJ, Akkerman SB, Gurst JE, Bortiatynski JM, Nanny MA, Hatcher PG. Appl Environ Microbiol (1998) 64(4): 1447-53.
- 1,5-Anhydro-D-fructose (OC[C@H]1OCC(=O)[C@@H](O)[C@@H]1O) + NADPH + H+ => 1,5-Anhydro-D-glucitol (OC[C@H]1OC[C@H](O)[C@@H](O)[C@@H]1O) + NADP+; catalysed by 1,5-anhydro-D-fructose reductase (EC 1.1.1.263); reference: Kuhn A, Yu S, Giffhorn F. Appl Environ Microbiol (2006) 72(2): 1248-57.
- 1,5-Anhydro-D-fructose (OC[C@H]1OCC(=O)[C@@H](O)[C@@H]1O) + NADPH + H+ => 1,5-Anhydro-D-mannitol (OC[C@H]1OC[C@@H](O)[C@@H](O)[C@@H]1O) + NADP+; catalysed by 1,5-anhydro-D-fructose reductase II (EC 1.1.1.292); reference: Kuhn A, Yu S, Giffhorn F. Appl Environ Microbiol (2006) 72(2): 1248-57.
- 1,5-Anhydro-D-glucitol-6-phosphate (O[C@H]1CO[C@H](COP([O-])([O-])=O)[C@@H](O)[C@@H]1O) + NADP+ => 1,5-Anhydro-D-fructose-6-phosphate (O[C@H]1[C@H](O)C(=O)CO[C@@H]1COP([O-])([O-])=O) + NADPH + H+; catalysed by 1,5-anhydro-D-glucitol-6-phosphate dehydrogenase (EC 1.1.1.-); reference: Yu S. IUBMB Life (2008) 60(12): 798-809.
- Bis(4-hydroxyphenyl) methanol (OC(c1ccc(O)cc1)c1ccc(O)cc1) => 4,4'-Dihydroxybenzophenone (Oc1ccc(cc1)C(=O)c1ccc(O)cc1) + 2H+  + 2e-; catalysed by bis(4-hydroxyphenyl) methanol dehydrogenase (EC 1.1.-.-); reference: Inoue D, Hara S, Kashihara M, Murai Y, Danzl E, Sei K, Tsunoi S, Fujita M, Ike M. Appl Environ Microbiol (2008) 74(2): 352-8.
- 2-{3-[Carboxylato(hydroxy)methyl]phenyl}propanoate (CC(C([O-])=O)c1cccc(c1)C(O)C([O-])=O) => 2-[3-(Carboxylatocarbonyl)phenyl]propanoate (CC(C([O-])=O)c1cccc(c1)C(=O)C([O-])=O) + 2H+ + 2e-; catalysed by 2-{3-[carboxylato(hydroxy)methyl]phenyl}propanoate dehydrogenase (EC 1.1.-.-); reference: Quintana JB, Weiss S, Reemtsma T. Water Res (2005) 39(12): 2654-64.
- Carveol (CC(=C)C1CC=C(C)C(O)C1) + NADP+ => Carvone (CC(=C)C1CC=C(C)C(=O)C1) + NADPH + H+; catalysed by carveol dehydrogenase (EC 1.1.1.243); reference: Savithiry N, Gage D, Fu W, Oriel P. Biodegradation (1998) 9(5): 337-41.
- bis(4'-Chlorophenyl)acetate (DDA) ([O-]C(=O)C(c1ccc(Cl)cc1)c1ccc(Cl)cc1) => 4,4'-Dichlorobenzophenone (DBP) (Clc1ccc(cc1)C(=O)c1ccc(Cl)cc1); catalysed by no enzyme named; rule bt0051: 2- or 3- substituted Carboxylate to RH + CO2; rule bt0242: secondary Aliphatic to secondary Alcohol; reference: Matsumura, F., & Benezet, H. (1978). Microbial Degradation of Insecticides. In Ttill, I. R., & Wright, S. R. L., Pesticide Microbiology (p. 640). New York: Academic Press.
- Cyclohexanol (OC1CCCCC1) + NAD+ => Cyclohexanone (O=C1CCCCC1) + NADH + H+; catalysed by cyclohexanol dehydrogenase (EC 1.1.1.245); reference: Dangel W, Tschech A, Fuchs G. Arch Microbiol (1989) 152(3): 271-9.
- cis-9,10-Dihydroanthracene-9,10-diol (OC1c2ccccc2C(O)c2ccccc12) => 9,10-Anthraquinone (O=C1c2ccccc2C(=O)c2ccccc12) + 2H+ + 2e- + 2H+ + 2e-; catalysed by cis-9,10-dihydroanthracene-9,10-diol dehydrogenase (EC 1.1.-.-); via [9,10-Dihydroxyanthracene]; reference: Dean-Ross D, Moody JD, Freeman JP, Doerge DR, Cerniglia CE. FEMS Microbiol Lett (2001) 204(1): 205-11.
- 2,6-Dihydroxycyclohexane-1-carboxyl-CoA (CC(C)(COP(O)(=O)OP(O)(=O)OCC1OC(C(O)C1OP(O)(O)=O)n1cnc2c(N)ncnc12)C(O)C(=O)NCCC(=O)NCCSC(=O)C1C(O)CCCC1O) => 6-Oxo-2-hydroxycyclohexane-1-carboxyl-CoA (CC(C)(COP(O)(=O)OP(O)(=O)OCC1OC(C(O)C1OP(O)(O)=O)n1cnc2c(N)ncnc12)C(O)C(=O)NCCC(=O)NCCSC(=O)C1C(O)CCCC1=O) + 2H+ + 2e-; catalysed by 2,6-dihydroxycyclohexane-1-carboxyl-CoA dehydrogenase (EC 1.1.-.-); reference: Harwood CS, Gibson J. J Bacteriol (1997) 179(2): 301-9.
- 1,4-Dioxane (C1COCCO1) + O2 +2H+ + 2e- => Dioxanone (O=C1COCCO1) + H2O + 2H+ + 2e-; catalysed by 1,4-dioxane monooxygenase (EC 1.14.13.-); via [2-Hydroxy-1,4-dioxane]; rule bt0073: 2-unsubstituted Cyclic ether to 2-Hydroxy cyclic ether; reference: Mahendra S, Petzold CJ, Baidoo EE, Keasling JD, Alvarez-Cohen L. Environ Sci Technol (2007) 41(21): 7330-6.
- Endosulfan hydroxyether (O[C@@H]1OCC2C1[C@@]1(Cl)C(Cl)=C(Cl)[C@]2(Cl)C1(Cl)Cl) => Endosulfan lactone (ClC1=C(Cl)[C@]2(Cl)C3C(COC3=O)[C@@]1(Cl)C2(Cl)Cl) + 2H+ + 2e-; catalysed by endosulfan hydroxyether dehydrogenase (EC 1.1.-.-); reference: Kullman SW, Matsumura F. Appl Environ Microbiol (1996) 62(2): 593-600.
- 9-Fluorenol (OC1c2ccccc2-c2ccccc12) + NAD(P)+ => 9-Fluorenone (O=C1c2ccccc2-c2ccccc12) + NAD(P)H + H+; catalysed by 9-fluorenol dehydrogenase (EC 1.1.1.256); reference: Casellas M, Grifoll M, Bayona JM, Solanas AM. Appl Environ Microbiol (1997) 63(3): 819-26.
- 3-Hydroxy-2,6-dimethyl-5-methylene-heptanoyl-CoA (CC(C)C(=C)CC(O)C(C)C(=O)SCCNC(=O)CCNC(=O)C(O)C(C)(C)COP(O)(=O)OP(O)(=O)OCC1OC(C(O)C1OP(O)(O)=O)n1cnc2c(N)ncnc12) + NAD+ => 2,6-Dimethyl-5-methylene-3-oxo-heptanoyl-CoA (CC(C)C(=C)CC(=O)C(C)C(=O)SCCNC(=O)CCNC(=O)C(O)C(C)(C)COP(O)(=O)OP(O)(=O)OCC1OC(C(O)C1OP(O)(O)=O)n1cnc2c(N)ncnc12) + NADH + H+; catalysed by 3-hydroxy-2,6-dimethyl-5-methylene-heptanoyl-CoA dehydrogenase (EC 1.1.-.-); reference: Griffiths ET, Bociek SM, Harries PC, Jeffcoat R, Sissons DJ, Trudgill PW. J Bacteriol (1987) 169(11): 4972-9.
- 1-Hydroxy-2-ketoacenaphthene (OC1C(=O)c2cccc3cccc1c23) => Acenaphthenequinone (O=c1c2cccc3cccc(c23)c1=O) + 2H+ +2e-; catalysed by 1-hydroxy-2-ketoacenaphthene dehydrogenase (EC 1.1.-.-); reference: Selifonov SA, Grifoll M, Eaton RW, Chapman PJ. Appl Environ Microbiol (1996) 62(2): 507-14.
- 2-Hydroxy-4-isopropenylcyclohexane-1-carboxyl-CoA (CC(=C)C1CCC(C(O)C1)C(=O)SCCNC(=O)CCNC(=O)C(O)C(C)(C)COP(O)(=O)OP(O)(=O)OCC1OC(C(O)C1OP(O)(O)=O)n1cnc2c(N)ncnc12) => 4-Isopropenyl-2-ketocyclohexane-1-carboxyl-CoA (CC(=C)C1CCC(C(=O)SCCNC(=O)CCNC(=O)C(O)C(C)(C)COP(O)(=O)OP(O)(=O)OCC2OC(C(O)C2OP(O)(O)=O)n2cnc3c(N)ncnc23)C(=O)C1) + 2H+ + 2e-; catalysed by 2-hydroxy-4-isopropenylcyclohexane-1-carboxyl-CoA dehydrogenase (EC 1.1.-.-); reference: van der Werf MJ, Swarts HJ, de Bont JA. Appl Environ Microbiol (1999) 65(5): 2092-102.
- 17beta-Hydroxyandrosta-1,4-diene-3-one (C[C@]12CC[C@H]3[C@@H](CCC4=CC(=O)C=C[C@]34C)[C@@H]1CC[C@@H]2O) + NAD+ => Androsta-1,4-diene-3,17-dione (C[C@]12CC[C@H]3[C@@H](CCC4=CC(=O)C=C[C@]34C)[C@@H]1CCC2=O) + NADH + H+; catalysed by beta-hydroxysteroid dehydrogenase (EC 1.1.1.51); reference: Horinouchi M, Hayashi T, Yamamoto T, Kudo T. Appl Environ Microbiol (2003) 69(8): 4421-30.
- 5-exo-Hydroxycamphor (CC1(C)C2CC(=O)C1(C)C[C@@H]2O) + NAD+ => 2,5-Diketocamphane (CC1(C)C2CC(=O)C1(C)CC2=O) + NADH + H+; catalysed by 5-exo-hydroxycamphor dehydrogenase (EC 1.1.1.327); reference: Jones KH, Smith RT, Trudgill PW. J Gen Microbiol (1993) 139(4): 797-805.
- 6-Hydroxycyclohepta-1,4-dione (OC1CC(=O)CCC(=O)C1) + NAD+ => Cyclohepta-1,3,5-trione (O=C1CCC(=O)CC(=O)C1) + NADH + H+; catalysed by 6-hydroxycyclohepta-1,4-dione dehydrogenase (EC 1.1.1.-); reference: Bartholomew BA, Smith MJ, Trudgill PW, Hopper DJ. Appl Environ Microbiol (1996) 62(9): 3245-50.
- 2-Hydroxycyclohexane-1-carboxyl-CoA (CC(C)(COP(O)(=O)OP(O)(=O)OCC1OC(C(O)C1OP(O)(O)=O)n1cnc2c(N)ncnc12)C(O)C(=O)NCCC(=O)NCCSC(=O)C1CCCCC1O) => 2-Ketocyclohexane-1-carboxyl-CoA (CC(C)(COP(O)(=O)OP(O)(=O)OCC1OC(C(O)C1OP(O)(O)=O)n1cnc2c(N)ncnc12)C(O)C(=O)NCCC(=O)NCCSC(=O)C1CCCCC1=O) + 2H+ + 2e-; catalysed by 2-hydroxycyclohexane-1-carboxyl-CoA dehydrogenase (EC 1.1.-.-); reference: Harwood CS, Gibson J. J Bacteriol (1997) 179(2): 301-9.
- (5R)-3-Hydroxymenthone (CC(C)C1C(O)C[C@@H](C)CC1=O) + NAD+ => Mentha-1,3-dione (CC(C)C1C(=O)C[C@H](C)CC1=O) + NADH + H+; catalysed by 3-hydroxymenthone dehydrogenase (EC 1.1.1.-); reference: Hylemon PB, Harder J. FEMS Microbiol Rev (1998) 22(5): 475-88.
- (Hydroxymethylphenyl)succinyl-CoA (CC(C)(COP(O)(=O)OP(O)(=O)OCC1OC(C(O)C1OP(O)(O)=O)n1cnc2c(N)ncnc12)C(O)C(=O)NCCC(=O)NCCSC(=O)C(CC([O-])=O)C(O)c1ccccc1) => Succinyl-CoA (CC(C)(COP(O)(=O)OP(O)(=O)OCC1OC(C(O)C1OP(O)(O)=O)n1cnc2c(N)ncnc12)C(O)C(=O)NCCC(=O)NCCSC(=O)CCC([O-])=O) + Benzoyl-CoA (CC(C)(COP(O)(=O)OP(O)(=O)OCC1OC(C(O)C1OP(O)(O)=O)n1cnc2c(N)ncnc12)C(O)C(=O)NCCC(=O)NCCSC(=O)c1ccccc1); catalysed by no enzyme named; rule bt0161: 3-Ketoacetyl-CoA derivative to CoA thioester + Acetyl-CoA; reference: Beller HR, Spormann AM. J Bacteriol (1997) 179(3): 670-6.
- (R)-2-Hydroxypropyl-CoM (C[C@@H](O)CSCCS([O-])(=O)=O) + NAD+ => 2-Oxopropyl-CoM (CC(=O)CSCCS([O-])(=O)=O) + NADH + H+; catalysed by 2-R-hydroxypropyl-CoM dehydrogenase (EC 1.1.1.268); reference: Allen JR, Clark DD, Krum JG, Ensign SA. Proc Natl Acad Sci U S A (1999) 96(15): 8432-7.
- (S)-2-Hydroxypropyl-CoM (C[C@H](O)CSCCS([O-])(=O)=O) + NAD+ => 2-Oxopropyl-CoM (CC(=O)CSCCS([O-])(=O)=O) + NADH + H+; catalysed by 2-S-hydroxypropyl-CoM dehydrogenase (EC 1.1.1.269); reference: Allen JR, Clark DD, Krum JG, Ensign SA. Proc Natl Acad Sci U S A (1999) 96(15): 8432-7.
- 2-Hydroxytetrahydrofuran (OC1CCCO1) => Butyrolactone (O=C1CCCO1) + 2H+ + 2e-; catalysed by 2-hydroxytetrahydrofuran dehydrogenase (EC 1.1.-.-); reference: Bernhardt D, Diekmann H. Appl Microbiol Biotechnol (1991) 36(1): 120-3.
- Isopiperitenol (CC(=C)C1CCC(C)=CC1O) + NAD+ => Isopiperitenone (CC(=C)C1CCC(C)=CC1=O) + NADH + H+; catalysed by isopiperitenol dehydrogenase (EC 1.1.1.223); reference: Kjonaas RB, Venkatachalam KV, Croteau R. Arch Biochem Biophys (1985) 238(1): 49-60.
- (1S,2S,4R)-Limonene-1,2-diol (CC(=C)[C@@H]1CC[C@](C)(O)[C@@H](O)C1) + DCPIP+ => (1S,4R)-1-Hydroxy-2-oxolimonene (CC(=C)[C@@H]1CC[C@](C)(O)C(=O)C1) + DCPIPH + H+; catalysed by limonene-1,2-diol dehydrogenase (EC 1.1.99.-); reference: van der Werf MJ, Swarts HJ, de Bont JA. Appl Environ Microbiol (1999) 65(5): 2092-102.
- (S)-Mandelate (O[C@H](C([O-])=O)c1ccccc1) + FMN => Benzoylformate ([O-]C(=O)C(=O)c1ccccc1) + FMNH; catalysed by L-mandelate dehydrogenase (EC 1.1.99.31); reference: Sukumar N, Dewanti AR, Mitra B, Mathews FS. J Biol Chem (2004) 279(5): 3749-57.
- (-)-(1R,2S,5R)-Menthol (CC(C)[C@@H]1CC[C@@H](C)CC1O) + NAD+ => (-)-(2S,5R)-Menthone (CC(C)[C@@H]1CC[C@@H](C)CC1=O) + NADH + H+; catalysed by menthol dehydrogenase (EC 1.1.1.-); reference: Hylemon PB, Harder J. FEMS Microbiol Rev (1998) 22(5): 475-88.
- Naphthyl-2-hydroxymethyl-succinyl-CoA (CC(C)(COP(O)(=O)OP(O)(=O)OCC1OC(C(O)C1OP(O)(O)=O)n1cnc2c(N)ncnc12)C(O)C(=O)NCCC(=O)NCCSC(=O)C(CC([O-])=O)C(O)c1ccc2ccccc2c1) => Naphthyl-2-oxomethyl-succinyl-CoA (CC(C)(COP(O)(=O)OP(O)(=O)OCC1OC(C(O)C1OP(O)(O)=O)n1cnc2c(N)ncnc12)C(O)C(=O)NCCC(=O)NCCSC(=O)C(CC([O-])=O)C(=O)c1ccc2ccccc2c1) + 2H+ + 2e-; catalysed by naphthyl-2-hydroxymethyl-succinyl-CoA dehydrogenase (EC 1.1.-.-); reference: Safinowski M, Meckenstock RU. FEMS Microbiol Lett (2004) 240(1): 99-104.
- Phenanthrene => 9,10-Phenanthrenequinone (O=C1C(=O)c2ccccc2-c2ccccc12); catalysed by no enzyme named; rule bt0367: vic-unsubstituted Aromatic to vic-Dihydrodihydroxyaromatic; reference: Hammel KE, Gai WZ, Green B, Moen MA. Appl Environ Microbiol (1992) 58(6): 1832-8.
- (S)-1-Phenylethanol (C[C@@H](O)c1ccccc1) + NAD+ => Acetophenone (CC(=O)c1ccccc1) + NADH + H+; catalysed by 1-phenylethanol dehydrogenase (EC 1.1.1.311); reference: Hoffken HW, Duong M, Friedrich T, Breuer M, Hauer B, Reinhardt R, Rabus R, Heider J. Biochemistry (2006) 45(1): 82-93.
- (S)-1-Phenylethanol (C[C@@H](O)c1ccccc1) + NADH + O2 + H+ => Acetophenone (CC(=O)c1ccccc1) + 2H2O; catalysed by naphthalene 1,2-dioxygenase (EC 1.14.12.12); reference: Lee K, Gibson DT. Appl Environ Microbiol (1996) 62(9): 3101-6.
- Pinocarveol (CC1(C)C2CC1C(=C)C(O)C2) => Pinocarvone (CC1(C)C2CC1C(=C)C(=O)C2) + 2H+ + 2e-; catalysed by pinocarveol dehydrogenase (EC 1.1.-.-); reference: Savithiry N, Gage D, Fu W, Oriel P. Biodegradation (1998) 9(5): 337-41.
- Testosterone (C[C@]12CC[C@H]3[C@@H](CCC4=CC(=O)CC[C@]34C)[C@@H]1CC[C@@H]2O) + NAD+ => Androst-4-ene-3,17-dione + NADH + H+; catalysed by beta-hydroxysteroid dehydrogenase (EC 1.1.1.51); reference: Abalain JH, Di Stefano S, Amet Y, Quemener E, Abalain-Colloc ML, Floch HH. J Steroid Biochem Mol Biol (1993) 44(2): 133-9.
- (R)-1,2,3,4-Tetrahydronaphthol (O[C@@H]1CCCc2ccccc12) + NAD+ => 1,2,3,4-Tetrahydronaphthalone (O=C1CCCc2ccccc12) + NADH + H+; catalysed by (R)-(-)-1,2,3,4-tetrahydronaphthol dehydrogenase (EC 1.1.1.-); reference: Grayson DA, Tewari YB, Mayhew MP, Vilker VL, Goldberg RN. Arch Biochem Biophys (1996) 332(2): 239-47.
Similarities:
bt0001: primary Alcohol --> Aldehyde
bt0336: 3-Hydroxyacyl-CoA --> 3-Ketoacyl-CoA
Enzymes whose known reactions match this rule in silico (enviLink):  (EC 1.-.-.-);  (EC 1.1.-.-);  (EC 1.1.1.-); acylglycerone-phosphate reductase (EC 1.1.1.101); 3-dehydrosphinganine reductase (EC 1.1.1.102); L-threonine 3-dehydrogenase (EC 1.1.1.103); 4-oxoproline reductase (EC 1.1.1.104); carnitine 3-dehydrogenase (EC 1.1.1.108); aromatic 2-oxoacid reductase (EC 1.1.1.110); 3-(imidazol-5-yl)lactate dehydrogenase (EC 1.1.1.111); indanol dehydrogenase (EC 1.1.1.112); L-xylose 1-dehydrogenase (EC 1.1.1.113); glucose 1-dehydrogenase (NAD+) (EC 1.1.1.118); glucose 1-dehydrogenase (NADP+) (EC 1.1.1.119); galactose 1-dehydrogenase (NADP+) (EC 1.1.1.120); aldose 1-dehydrogenase (NAD+) (EC 1.1.1.121); D-threo-aldose 1-dehydrogenase (EC 1.1.1.122); fructose 5-dehydrogenase (NADP+) (EC 1.1.1.124); 2-deoxy-D-gluconate 3-dehydrogenase (EC 1.1.1.125); 2-dehydro-3-deoxy-D-gluconate 5-dehydrogenase (EC 1.1.1.127); L-threonate 3-dehydrogenase (EC 1.1.1.129); 3-dehydro-L-gulonate 2-dehydrogenase (EC 1.1.1.130); dTDP-4-dehydrorhamnose reductase (EC 1.1.1.133); dTDP-6-deoxy-L-talose 4-dehydrogenase (NADP+) (EC 1.1.1.134); GDP-6-deoxy-D-talose 4-dehydrogenase (EC 1.1.1.135); ribitol-5-phosphate 2-dehydrogenase (EC 1.1.1.137); 15-hydroxyprostaglandin dehydrogenase (NAD+) (EC 1.1.1.141); D-pinitol dehydrogenase (EC 1.1.1.142); sequoyitol dehydrogenase (EC 1.1.1.143); 3beta-hydroxy-Delta5-steroid dehydrogenase (EC 1.1.1.145); 11beta-hydroxysteroid dehydrogenase (EC 1.1.1.146); 16alpha-hydroxysteroid dehydrogenase (EC 1.1.1.147); estradiol 17alpha-dehydrogenase (EC 1.1.1.148); 20alpha-hydroxysteroid dehydrogenase (EC 1.1.1.149); 3alpha-hydroxy-5beta-androstane-17-one 3alpha-dehydrogenase (EC 1.1.1.152); sepiapterin reductase (L-erythro-7,8-dihydrobiopterin forming) (EC 1.1.1.153); glycerol 2-dehydrogenase (NADP+) (EC 1.1.1.156); 3-hydroxybutyryl-CoA dehydrogenase (EC 1.1.1.157); 7alpha-hydroxysteroid dehydrogenase (EC 1.1.1.159); dihydrobunolol dehydrogenase (EC 1.1.1.160); erythrulose reductase (EC 1.1.1.162); cyclopentanol dehydrogenase (EC 1.1.1.163); hydroxycyclohexanecarboxylate dehydrogenase (EC 1.1.1.166); hydroxymalonate dehydrogenase (EC 1.1.1.167); 2-dehydropantolactone reductase (Re-specific) (EC 1.1.1.168); 2-dehydropantoate 2-reductase (EC 1.1.1.169); L-rhamnose 1-dehydrogenase (EC 1.1.1.173); cyclohexane-1,2-diol dehydrogenase (EC 1.1.1.174); D-xylose 1-dehydrogenase (EC 1.1.1.175); 12alpha-hydroxysteroid dehydrogenase (EC 1.1.1.176); 3-hydroxy-2-methylbutyryl-CoA dehydrogenase (EC 1.1.1.178); D-xylose 1-dehydrogenase (NADP+, D-xylono-1,5-lactone-forming) (EC 1.1.1.179); inositol 2-dehydrogenase (EC 1.1.1.18); carbonyl reductase (NADPH) (EC 1.1.1.184); GDP-4-dehydro-D-rhamnose reductase (EC 1.1.1.187); prostaglandin-F synthase (EC 1.1.1.188); prostaglandin-E2 9-reductase (EC 1.1.1.189); 15-hydroxyprostaglandin-D dehydrogenase (NADP+) (EC 1.1.1.196); 15-hydroxyprostaglandin dehydrogenase (NADP+) (EC 1.1.1.197); (+)-borneol dehydrogenase (EC 1.1.1.198); 7beta-hydroxysteroid dehydrogenase (NADP+) (EC 1.1.1.201); uronate dehydrogenase (EC 1.1.1.203); tropinone reductase I (EC 1.1.1.206); (-)-menthol dehydrogenase (EC 1.1.1.207); (+)-neomenthol dehydrogenase (EC 1.1.1.208); 3(or 17)alpha-hydroxysteroid dehydrogenase (EC 1.1.1.209); aldose reductase (EC 1.1.1.21); 3beta(or 20alpha)-hydroxysteroid dehydrogenase (EC 1.1.1.210); long-chain-3-hydroxyacyl-CoA dehydrogenase (EC 1.1.1.211); 3alpha-hydroxysteroid 3-dehydrogenase (Re-specific) (EC 1.1.1.213); 2-dehydropantolactone reductase (Si-specific) (EC 1.1.1.214); gluconate 2-dehydrogenase (EC 1.1.1.215); benzyl-2-methyl-hydroxybutyrate dehydrogenase (EC 1.1.1.217); morphine 6-dehydrogenase (EC 1.1.1.218); dihydroflavonol 4-reductase (EC 1.1.1.219); 6-pyruvoyltetrahydropterin 2'-reductase (EC 1.1.1.220); vomifoliol dehydrogenase (EC 1.1.1.221); isopiperitenol dehydrogenase (EC 1.1.1.223); chlordecone reductase (EC 1.1.1.225); 4-hydroxycyclohexanecarboxylate dehydrogenase (EC 1.1.1.226); (-)-borneol dehydrogenase (EC 1.1.1.227); (+)-sabinol dehydrogenase (EC 1.1.1.228); diethyl 2-methyl-3-oxosuccinate reductase (EC 1.1.1.229); 3alpha-hydroxyglycyrrhetinate dehydrogenase (EC 1.1.1.230); 15-hydroxyprostaglandin-I dehydrogenase (NADP+) (EC 1.1.1.231); 15-hydroxyicosatetraenoate dehydrogenase (EC 1.1.1.232); flavanone 4-reductase (EC 1.1.1.234); 8-oxocoformycin reductase (EC 1.1.1.235); hydroxyphenylpyruvate reductase (EC 1.1.1.237); 3alpha(17beta)-hydroxysteroid dehydrogenase (NAD+) (EC 1.1.1.239); quinate dehydrogenase (EC 1.1.1.24); 6-endo-hydroxycineole dehydrogenase (EC 1.1.1.241); carveol dehydrogenase (EC 1.1.1.243); cyclohexanol dehydrogenase (EC 1.1.1.245); codeinone reductase (NADPH) (EC 1.1.1.247); salutaridine reductase (NADPH) (EC 1.1.1.248); shikimate dehydrogenase (EC 1.1.1.25); (S)-carnitine 3-dehydrogenase (EC 1.1.1.254); fluoren-9-ol dehydrogenase (EC 1.1.1.256); 3-hydroxypimeloyl-CoA dehydrogenase (EC 1.1.1.259); glyoxylate reductase (EC 1.1.1.26); sulcatone reductase (EC 1.1.1.260); sn-glycerol-1-phosphate dehydrogenase (EC 1.1.1.261); 4-hydroxythreonine-4-phosphate dehydrogenase (EC 1.1.1.262); 1,5-anhydro-D-fructose reductase (EC 1.1.1.263); L-idonate 5-dehydrogenase (EC 1.1.1.264); dTDP-4-dehydro-6-deoxyglucose reductase (EC 1.1.1.266); 2-(R)-hydroxypropyl-CoM dehydrogenase (EC 1.1.1.268); 2-(S)-hydroxypropyl-CoM dehydrogenase (EC 1.1.1.269); L-lactate dehydrogenase (EC 1.1.1.27); 3beta-hydroxysteroid 3-dehydrogenase (EC 1.1.1.270); GDP-L-fucose synthase (EC 1.1.1.271); 2,5-didehydrogluconate reductase (2-dehydro-D-gluconate-forming) (EC 1.1.1.274); (+)-trans-carveol dehydrogenase (EC 1.1.1.275); 3beta-hydroxy-5beta-steroid dehydrogenase (EC 1.1.1.277); 3beta-hydroxy-5alpha-steroid dehydrogenase (EC 1.1.1.278); (R)-3-hydroxyacid-ester dehydrogenase (EC 1.1.1.279); D-lactate dehydrogenase (EC 1.1.1.28); (S)-3-hydroxyacid-ester dehydrogenase (EC 1.1.1.280); GDP-4-dehydro-6-deoxy-D-mannose reductase (EC 1.1.1.281); quinate/shikimate dehydrogenase (EC 1.1.1.282); 3''-deamino-3''-oxonicotianamine reductase (EC 1.1.1.285); isocitrate---homoisocitrate dehydrogenase (EC 1.1.1.286); glycerate dehydrogenase (EC 1.1.1.29); 4-phosphoerythronate dehydrogenase (EC 1.1.1.290); 1,5-anhydro-D-fructose reductase (1,5-anhydro-D-mannitol-forming) (EC 1.1.1.292); momilactone-A synthase (EC 1.1.1.295); dihydrocarveol dehydrogenase (EC 1.1.1.296); limonene-1,2-diol dehydrogenase (EC 1.1.1.297); malate dehydrogenase [NAD(P)+] (EC 1.1.1.299); 3-hydroxybutyrate dehydrogenase (EC 1.1.1.30); D-arabitol-phosphate dehydrogenase (EC 1.1.1.301); diacetyl reductase [(R)-acetoin forming] (EC 1.1.1.303); (S)-sulfolactate dehydrogenase (EC 1.1.1.310); (S)-1-phenylethanol dehydrogenase (EC 1.1.1.311); 2-hydroxy-4-carboxymuconate semialdehyde hemiacetal dehydrogenase (EC 1.1.1.312); benzil reductase [(S)-benzoin forming] (EC 1.1.1.320); benzil reductase [(R)-benzoin forming] (EC 1.1.1.321); (-)-endo-fenchol dehydrogenase (EC 1.1.1.322); (+)-thujan-3-ol dehydrogenase (EC 1.1.1.323); sepiapterin reductase (L-threo-7,8-dihydrobiopterin forming) (EC 1.1.1.325); zerumbone synthase (EC 1.1.1.326); 5-exo-hydroxycamphor dehydrogenase (EC 1.1.1.327); 2-deoxy-scyllo-inosamine dehydrogenase (EC 1.1.1.329); decaprenylphospho-beta-D-erythro-pentofuranosid-2-ulose 2-reductase (EC 1.1.1.333); methylecgonone reductase (EC 1.1.1.334); UDP-N-acetyl-2-amino-2-deoxyglucuronate dehydrogenase (EC 1.1.1.335); L-2-hydroxycarboxylate dehydrogenase (NAD+) (EC 1.1.1.337); (2R)-3-sulfolactate dehydrogenase (NADP+) (EC 1.1.1.338); dTDP-6-deoxy-L-talose 4-dehydrogenase (NAD+) (EC 1.1.1.339); 1-deoxy-11beta-hydroxypentalenate dehydrogenase (EC 1.1.1.340); CDP-paratose synthase (EC 1.1.1.342); dTDP-6-deoxy-L-talose 4-dehydrogenase [NAD(P)+] (EC 1.1.1.344); 2,5-didehydrogluconate reductase (2-dehydro-L-gulonate-forming) (EC 1.1.1.346); (3R)-2'-hydroxyisoflavanone reductase (EC 1.1.1.348); norsolorinic acid ketoreductase (EC 1.1.1.349); 3-hydroxyacyl-CoA dehydrogenase (EC 1.1.1.35); 5'-hydroxyaverantin dehydrogenase (EC 1.1.1.352); 2'-dehydrokanamycin reductase (EC 1.1.1.355); GDP-L-colitose synthase (EC 1.1.1.356); 3alpha-hydroxysteroid 3-dehydrogenase (EC 1.1.1.357); 2-dehydropantolactone reductase (EC 1.1.1.358); aldose 1-dehydrogenase [NAD(P)+] (EC 1.1.1.359); acetoacetyl-CoA reductase (EC 1.1.1.36); glucose/galactose 1-dehydrogenase (EC 1.1.1.360); glucose-6-phosphate 3-dehydrogenase (EC 1.1.1.361); glucose-6-phosphate dehydrogenase [NAD(P)+] (EC 1.1.1.363); dTDP-4-dehydro-6-deoxy-alpha-D-gulose 4-ketoreductase (EC 1.1.1.364); L-idonate 5-dehydrogenase (NAD+) (EC 1.1.1.366); 6-hydroxycyclohex-1-ene-1-carbonyl-CoA dehydrogenase (EC 1.1.1.368); D-chiro-inositol 1-dehydrogenase (EC 1.1.1.369); malate dehydrogenase (EC 1.1.1.37); scyllo-inositol 2-dehydrogenase (NAD+) (EC 1.1.1.370); scyllo-inositol 2-dehydrogenase (NADP+) (EC 1.1.1.371); UDP-N-acetylglucosamine 3-dehydrogenase (EC 1.1.1.374); (R)-mandelate dehydrogenase (EC 1.1.1.379); 3-hydroxy acid dehydrogenase (EC 1.1.1.381); dihydroanticapsin dehydrogenase (EC 1.1.1.385); ipsdienol dehydrogenase (EC 1.1.1.386); glucose-6-phosphate dehydrogenase (NAD+) (EC 1.1.1.388); 2-dehydro-3-deoxy-L-galactonate 5-dehydrogenase (EC 1.1.1.389); sulfoquinovose 1-dehydrogenase (EC 1.1.1.390); 3beta-hydroxycholanate 3-dehydrogenase (NAD+) (EC 1.1.1.391); 3alpha-hydroxycholanate dehydrogenase (NADP+) (EC 1.1.1.392); 3beta-hydroxycholanate 3-dehydrogenase (NADP+) (EC 1.1.1.393); aurachin B dehydrogenase (EC 1.1.1.394); bacteriochlorophyllide a dehydrogenase (EC 1.1.1.396); beta-methylindole-3-pyruvate reductase (EC 1.1.1.397); 2-oxoglutarate reductase (EC 1.1.1.399); (R,R)-butanediol dehydrogenase (EC 1.1.1.4); 2-dehydro-3-deoxy-L-rhamnonate dehydrogenase (NAD+) (EC 1.1.1.401); D-erythritol 1-phosphate dehydrogenase (EC 1.1.1.402); D-threitol dehydrogenase (NAD+) (EC 1.1.1.403); ribitol-5-phosphate 2-dehydrogenase (NADP+) (EC 1.1.1.405); galactitol 2-dehydrogenase (L-tagatose-forming) (EC 1.1.1.406); noscapine synthase (EC 1.1.1.415); nepetalactol dehydrogenase (EC 1.1.1.419); isocitrate dehydrogenase (NADP+) (EC 1.1.1.42); D-apiose dehydrogenase (EC 1.1.1.420); phosphogluconate 2-dehydrogenase (EC 1.1.1.43); L-gulonate 3-dehydrogenase (EC 1.1.1.45); glucose 1-dehydrogenase [NAD(P)+] (EC 1.1.1.47); D-galactose 1-dehydrogenase (EC 1.1.1.48); glucose-6-phosphate dehydrogenase (NADP+) (EC 1.1.1.49); 3alpha-hydroxysteroid 3-dehydrogenase (Si-specific) (EC 1.1.1.50); 3(or 17)beta-hydroxysteroid dehydrogenase (EC 1.1.1.51); 3alpha-hydroxycholanate dehydrogenase (NAD+) (EC 1.1.1.52); 3alpha(or 20beta)-hydroxysteroid dehydrogenase (EC 1.1.1.53); glycerol dehydrogenase (EC 1.1.1.6); 17beta-estradiol 17-dehydrogenase (EC 1.1.1.62); testosterone 17beta-dehydrogenase (NADP+) (EC 1.1.1.64); gluconate 5-dehydrogenase (EC 1.1.1.69); propanediol-phosphate dehydrogenase (EC 1.1.1.7); (R)-aminopropanol dehydrogenase (EC 1.1.1.75); (S,S)-butanediol dehydrogenase (EC 1.1.1.76); methylglyoxal reductase (NADH) (EC 1.1.1.78); glyoxylate reductase (NADP+) (EC 1.1.1.79); glycerol-3-phosphate dehydrogenase (NAD+) (EC 1.1.1.8); hydroxypyruvate reductase (EC 1.1.1.81); malate dehydrogenase (NADP+) (EC 1.1.1.82); 3-isopropylmalate dehydrogenase (EC 1.1.1.85); ketol-acid reductoisomerase (NADP+) (EC 1.1.1.86); homoisocitrate dehydrogenase (EC 1.1.1.87); tartrate dehydrogenase (EC 1.1.1.93); glycerol-3-phosphate dehydrogenase [NAD(P)+] (EC 1.1.1.94); phosphoglycerate dehydrogenase (EC 1.1.1.95); diiodophenylpyruvate reductase (EC 1.1.1.96); (R)-2-hydroxy-fatty-acid dehydrogenase (EC 1.1.1.98); (S)-2-hydroxy-fatty-acid dehydrogenase (EC 1.1.1.99);  (EC 1.1.3.-); pyranose oxidase (EC 1.1.3.10); ecdysone oxidase (EC 1.1.3.16); L-lactate oxidase (EC 1.1.3.2); glycerol-3-phosphate oxidase (EC 1.1.3.21); hydroxyphytanate oxidase (EC 1.1.3.27); D-arabinono-1,4-lactone oxidase (EC 1.1.3.37); glucose oxidase (EC 1.1.3.4); aclacinomycin-N oxidase (EC 1.1.3.45); 4-hydroxymandelate oxidase (EC 1.1.3.46); 5-(hydroxymethyl)furfural oxidase (EC 1.1.3.47); (R)-mandelonitrile oxidase (EC 1.1.3.49); hexose oxidase (EC 1.1.3.5); L-gulonolactone oxidase (EC 1.1.3.8); glycerol-3-phosphate dehydrogenase (EC 1.1.5.3); malate dehydrogenase (quinone) (EC 1.1.5.4); decaprenylphospho-beta-D-ribofuranose 2-dehydrogenase (EC 1.1.98.3); limonene-1,2-diol dehydrogenase (EC 1.1.99.-); glucoside 3-dehydrogenase (EC 1.1.99.13); cellobiose dehydrogenase (acceptor) (EC 1.1.99.18); L-2-hydroxyglutarate dehydrogenase (EC 1.1.99.2); gluconate 2-dehydrogenase (acceptor) (EC 1.1.99.3); L-mandelate dehydrogenase (EC 1.1.99.31); L-ascorbate peroxidase (EC 1.11.1.11);  (EC 1.14.-.-); naphthalene 1,2-dioxygenase (EC 1.14.12.12);  (EC 1.14.13.-); epi-isozizaene 5-monooxygenase (EC 1.14.13.106); 13-deoxydaunorubicin hydroxylase (EC 1.14.13.181); magnesium-protoporphyrin IX monomethyl ester (oxidative) cyclase (EC 1.14.13.81); aldehyde dehydrogenase [NAD(P)+] (EC 1.2.1.5); 1,2-dihydro-1,2-acenaphthylenediol dehydrogenase (EC 1.3.-.-); L-galactonolactone oxidase (EC 1.3.3.12).

Rule bt0002: secondary Alcohol -> Ketone.